Organism: Schizosaccharomyces pombe
Source: Gene Ontology annotations (PomBase)

Targets (2):
- SPOM_SPAC212.07C (SPAC212.07c), pseudo: target of RNA polymerase II cis-regulatory region sequence-specific DNA binding, high-throughput direct assay, PMID 40015273
- SPOM_SPNCRNA.359 (SPNCRNA.359), ncRNA: target of RNA polymerase II cis-regulatory region sequence-specific DNA binding, high-throughput direct assay, PMID 40015273

Regulon: SPCC965.10 regulon
Regulator gene: transcription factor
